Pathway figure: Soluble factor-activated signaling pathways in fibroblastic cells in CNT-exposed mouse lungs
Paper: Microenvironmental Alterations in Carbon Nanotube-Induced Lung Inflammation and Fibrosis. Jie Dong. Front Cell Dev Biol. 2020;8:126. PMC7059188, F2
Candidate Homo sapiens genes, from OCR of the figure and alias matching: TIMP1, CD63, SMAD2, SMAD3, SMAD4

Caption: Soluble factor-activated signaling pathways in fibroblastic cells in CNT-exposed mouse lungs. Certain pro-inflammatory and pro-fibrotic mediator-regulated signaling pathways, including the canonical NF-κB pathway, the canonical, Smad-dependent TGF-β pathway, and the ERK signaling, have been reported to be activated in fibroblastic cells in CNT-exposed lungs. These pathways exert crucial functions in promoting the development of fibrosis induced by CNTs. They demonstrate the activities and roles of fibroblasts and myofibroblasts, as well as the connections between immune factors and fibrosis development, in the lung under CNT exposure.
